dolichyl-diphosphooligosaccharide--protein glycotransferase
Rhea reaction RHEA:22980

Enzyme classification: EC 2.4.99.18, dolichyl-diphosphooligosaccharide--protein glycotransferase
Equation: a di-trans,poly-cis-dolichyl diphosphooligosaccharide + L-asparaginyl-[protein] = N(4)-(oligosaccharide-(1->4)-N-acetyl-beta-D-glucosaminyl-(1->4)-N-acetyl-beta-D-glucosaminyl)-L-asparaginyl-[protein] + a di-trans,poly-cis-dolichyl diphosphate + H(+)
Left side:
- a di-trans,poly-cis-dolichyl diphosphooligosaccharide: POLYMER:19509; formula C36H61N2O17P2R(C5H8)n-1, charge (-2)(0)n-1; polymer of CHEBI:57570
- L-asparaginyl-[protein]: GENERIC:12804; reactive part L-asparagine residue (CHEBI:50347)
Right side:
- N(4)-(oligosaccharide-(1->4)-N-acetyl-beta-D-glucosaminyl-(1->4)-N-acetyl-beta-D-glucosaminyl)-L-asparaginyl-[protein]: GENERIC:12805; reactive part an N(4)-(oligosaccharide-(1->4)-N-acetyl-beta-D-glucosaminyl-(1->4)-N-acetyl-beta-D-glucosaminyl)-L-asparagine residue (CHEBI:132529)
- a di-trans,poly-cis-dolichyl diphosphate: POLYMER:19506; formula C20H35O7P2(C5H8)n-1, charge (-3)(0)n-1; polymer of CHEBI:57497
- H(+) [hydron]: CHEBI:15378; formula H, charge 1; SMILES [H+]
Status: approved, chemically balanced.
Gene Ontology function: GO:0004579 dolichyl-diphosphooligosaccharide-protein glycotransferase activity
Cross-references: MetaCyc RXN-16761; KEGG R04216
General form of 1 reaction(s):
- a alpha-D-Glc-(1->2)-alpha-D-Glc-(1->3)-alpha-D-Glc-(1->3)-alpha-D-Man-(1->2)-alpha-D-Man-(1->2)-alpha-D-Man-(1->3)-[alpha-D-Man-(1->2)-alpha-D-Man-(1->3)-[alpha-D-Man-(1->2)-alpha-D-Man-(1->6)]-alpha-D-Man-(1->6)]-beta-D-Man-(1->4)-beta-D-GlcNAc-(1->4)-alpha-D-GlcNAc-diphospho-di-trans,poly-cis-dolichol + L-asparaginyl-[protein] = N(4)-(alpha-D-Glc-(1->2)-alpha-D-Glc-(1->3)-alpha-D-Glc-(1->3)-alpha-D-Man-(1->2)-alpha-D-Man-(1->2)-alpha-D-Man-(1->3)-[alpha-D-Man-(1->2)-alpha-D-Man-(1->3)-[alpha-D-Man-(1->2)-alpha-D-Man-(1->6)]-alpha-D-Man-(1->6)]-beta-D-Man-(1->4)-beta-D-GlcNAc-(1->4)-beta-D-GlcNAc)-L-asparaginyl-[protein] + a di-trans,poly-cis-dolichyl diphosphate + H(+) (RHEA:50348)

Enzymes curated in Swiss-Prot (16 proteins, 11 organisms):
- Homo sapiens (Human): STT3A, Dolichyl-diphosphooligosaccharide--protein glycosyltransferase subunit STT3A (P46977; experimental; PMID:19167329, PMID:31296534, PMID:38670073, PMID:39509507); STT3B, Dolichyl-diphosphooligosaccharide--protein glycosyltransferase subunit STT3B (Q8TCJ2; experimental; PMID:19167329, PMID:22607976, PMID:31296534)
- Saccharomyces cerevisiae (strain ATCC 204508 / S288c) (Baker's yeast): STT3, Dolichyl-diphosphooligosaccharide--protein glycosyltransferase subunit STT3 (P39007; experimental; PMID:11580295)
- Arabidopsis thaliana (Mouse-ear cress): STT3A, Dolichyl-diphosphooligosaccharide--protein glycosyltransferase subunit STT3A (Q93ZY3; by similarity); STT3B, Dolichyl-diphosphooligosaccharide--protein glycosyltransferase subunit STT3B (Q9FX21; by similarity)
- Bos taurus (Bovine): STT3A, Dolichyl-diphosphooligosaccharide--protein glycosyltransferase subunit STT3A (Q2KJI2; by similarity)
- Caenorhabditis elegans: stt-3, Dolichyl-diphosphooligosaccharide--protein glycosyltransferase subunit stt-3 (P46975; by similarity)
- Canis lupus familiaris (Dog) (Canis familiaris): STT3B, Dolichyl-diphosphooligosaccharide--protein glycosyltransferase subunit STT3B (E2RG47; by similarity); STT3A, Dolichyl-diphosphooligosaccharide--protein glycosyltransferase subunit STT3A (F1PJP5; by similarity)
- Dictyostelium discoideum (Social amoeba): stt3, Dolichyl-diphosphooligosaccharide--protein glycosyltransferase subunit STT3 (Q54NM9; by similarity)
- Mus musculus (Mouse): Stt3a, Dolichyl-diphosphooligosaccharide--protein glycosyltransferase subunit STT3A (P46978; by similarity); Stt3b, Dolichyl-diphosphooligosaccharide--protein glycosyltransferase subunit STT3B (Q3TDQ1; by similarity)
- Oryza sativa subsp. japonica (Rice): STT3A, Dolichyl-diphosphooligosaccharide--protein glycosyltransferase subunit STT3A (Q6F2Z1; by similarity); STT3B, Dolichyl-diphosphooligosaccharide--protein glycosyltransferase subunit STT3B (Q7XQ88; by similarity)
- Pongo abelii (Sumatran orangutan) (Pongo pygmaeus abelii): STT3A, Dolichyl-diphosphooligosaccharide--protein glycosyltransferase subunit STT3A (Q5RCE2; by similarity)
- Schizosaccharomyces pombe (strain 972 / ATCC 24843) (Fission yeast): stt3, Dolichyl-diphosphooligosaccharide--protein glycosyltransferase subunit stt3 (O94335; by similarity)

Literature: PMID:21605711, PMID:6933437
